Dinitrochlorobenzene
Callinectes sapidus, Comparative Toxicogenomics Database, MeSH D004137

Interactions in context:
- GSTP1 protein affects the metabolism of Dinitrochlorobenzene (PMID 3592675)
- GSTP2 protein affects the metabolism of Dinitrochlorobenzene (PMID 3592675)
